EC 2.4.1.90, N-acetyllactosamine synthase (SABIO-RK enzyme)
Other names: UDP-galactose:N-acetyl-D-glucosamine 4-beta-D-galactosyltransferase; UDP-galactose---N-acetylglucosamine beta-D-galactosyltransferase; uridine diphosphogalactose-acetylglucosamine galactosyltransferase; beta-1,4-galactosyltransferase; acetyllactosamine synthetase; lactosamine synthase; lactosamine synthetase; lactose synthetase A protein; N-acetyllactosamine synthetase; UDP-galactose N-acetylglucosamine beta-4-galactosyltransferase; UDP-galactose-acetylglucosamine galactosyltransferase; UDP-galactose-N-acetylglucosamine beta-1,4-galactosyltransferase; UDP-galactose-N-acetylglucosamine galactosyltransferase; beta1-4-galactosyltransferase; UDP-Gal:N-acetylglucosamine beta1-4-galactosyltransferase; beta1-4GalT; NAL synthetase; UDP-beta-1,4-galactosyltransferase; Gal-T; UDP-galactose:N-acetylglucosaminide beta1-4-galactosyltransferase; UDPgalactose:N-acetylglucosaminyl(beta1-4)galactosyltransferase; beta-N-acetylglucosaminide beta1-4-galactosyltransferase
Class: Transferases > Glycosyltransferases > Hexosyltransferases

Reactions measured:
- N-Acetyl-D-glucosamine + UDPgalactose <-> UDP + N-Acetyllactosamine
- UDPgalactose + N-Acetylglucosamine <-> UDP + N-Acetyllactosamine
- N-Acetyl-D-glucosamine + UDP-D-galactose <-> UDP + N-Acetyllactosamine